Atf2 (activating transcription factor 2)
Mus musculus, PhosphoSitePlus regulatory sites

Protein type: ACETYLTRANSFERASE; C2H2-type zinc finger protein; EC 2.3.1.48; Transcription factor
UniProt: P16951

Modified sites with a known effect (2):
- T51 phosphorylation: SVIVADQtPTPTRFL | function: protein stabilization | process: carcinogenesis, induced; cell growth, induced; transcription, altered | PMID 10521481; 21706057
- T53 phosphorylation: IVADQTPtPTRFLKN | function: molecular association, regulation; protein stabilization | process: carcinogenesis, induced; cell growth, induced; transcription, induced; transcription, altered | other binding: DNA (induced) | PMID 10521481; 21706057; 32616651; 34346771
